ATP6V0A4 (ATPase, H+ transporting, lysosomal V0 subunit a4)
Signalling relations curated in SPIKE. Organism: Homo sapiens.

Interacts with: ATP6V0A4 [PMID 16286452]; ATP6V0A4 [PMID 16286452]; SHC3 [PMID 11877420]; PDIA3 [PMID 15896298]; HSD17B10 (Y2H) [PMID 9338779]; TP53BP2 (Y2H) [PMID 11278849]; NGFR [PMID 19225519]; TGFB1 [PMID 2119582]; SHC1 [PMID 11877420]; ADAM17 [PMID 9774383]; PTGES3 [PMID 16049941]; APBA1 (IP) [PMID 8887653]; APBB3 (Y2H) [PMID 9461550]; TBC1D8 (IP) [PMID 9223340]; IKBKE (IP) [PMID 17353931]; MAPT [PMID 16446437]; CHRNA7 [PMID 10681545]; CCR1 (Y2H) [PMID 15474493]; TNFRSF21 [PMID 19225519]; MAPK8IP1 [PMID 11724784]; KLK6 [PMID 12878203]; PRNP [PMID 16286452]; PSEN2 (IP) [PMID 9223340]; PRKAB1 (IP) [PMID 17353931]; APBB1 (IP) [PMID 8887653]
Interacts with: APBB2 (Y2H) [PMID 8855266]